Cse1l (MGI:MGI:1339951)
GO-CAM causal activity model. Organism: Mus musculus.

Annotated activities:
- Cse1l has protein binding; input Rabl2; occurs in testis [physical interaction: PMID 23055941]